nitrogen cycle metabolic process (GO:0071941), urate catabolic process (GO:0019628)
Organism: Schizosaccharomyces pombe
Type: Gene Ontology causal activity model
Gene products: SPBC365.16, SPCC285.04, agm1, agm2, agm3, arg12, arg3, arg4, arg41, arg5, arg7, aru1, car1, dal1, dal2, ort1, srm1, ure2, ure4, ure6, ure7, uro1

Activities in causal order:
1. urate oxidase activity, enabled by uro1 [PMID 24177583]
   7,9-dihydro-1H-purine-2,6,8(3H)-trione (located in cytosol) => 5-hydroxyisouric acid (located in cytosol) + hydrogen peroxide (located in cytosol) [PMID 24177583]
   occurs in: cytosol [PMID 16823372]
   part of: urate catabolic process [GO_REF:0000111]
2. hydroxyisourate hydrolase activity, enabled by SPCC285.04 [GO_REF:0000002, GO_REF:0000050]
   5-hydroxyisouric acid (located in cytosol) => 5-hydroxy-2-oxo-4-ureido-2,5-dihydro-1H-imidazole-5-carboxylate (located in cytosol) [GO_REF:0000002, GO_REF:0000050]
   occurs in: cytosol [PMID 16823372]
   part of: urate catabolic process [GO_REF:0000111]
3. 2-oxo-4-hydroxy-4-carboxy-5-ureidoimidazoline decarboxylase activity, enabled by protein
   5-hydroxy-2-oxo-4-ureido-2,5-dihydro-1H-imidazole-5-carboxylate (located in cytosol) => (S)-(+)-allantoin (located in cytosol)
   occurs in: cytosol
   part of: urate catabolic process
4. allantoinase activity, enabled by protein [PMID 24177583]
   (S)-(+)-allantoin (located in cytosol) => allantoate (located in cytosol)
   occurs in: cytosol
   part of: urate catabolic process
5. allantoicase activity, enabled by dal2 [PMID 24177583]
   allantoate (located in cytosol) => urea (located in cytosol) + (-)-ureidoglycolate (located in cytosol) [PMID 24177583]
   occurs in: cytosol [PMID 16823372]
   part of: urate catabolic process [GO_REF:0000111]
6. ureidoglycolate lyase activity, enabled by dal1 [GO_REF:0000002, GO_REF:0000033]
   (-)-ureidoglycolate (located in cytosol) => urea (located in cytosol) + glyoxylate (located in cytosol) [GO_REF:0000002, GO_REF:0000033]
   occurs in: cytosol [PMID 16823372]
   part of: urea metabolic process [GO_REF:0000111]
7. agmatinase activity, enabled by agm1 [GO_REF:0000033]
   agmatinium(2+) (located in cytosol) => urea (located in cytosol) + 1,4-butanediammonium (located in cytosol) [GO_REF:0000033]
   occurs in: cytoplasmic side of endoplasmic reticulum membrane [GO_REF:0000111]
   part of: urea metabolic process [GO_REF:0000111]
8. agmatinase activity, enabled by agm2 [GO_REF:0000033]
   agmatinium(2+) (located in cytosol) => urea (located in cytosol) + 1,4-butanediammonium (located in cytosol) [GO_REF:0000033]
   occurs in: cytoplasmic side of endoplasmic reticulum membrane [GO_REF:0000024]
   part of: urea metabolic process [GO_REF:0000111]
9. agmatinase activity, enabled by agm3 [GO_REF:0000033]
   agmatinium(2+) (located in cytosol) => urea (located in cytosol) + 1,4-butanediammonium (located in cytosol) [GO_REF:0000033]
   occurs in: cytoplasmic side of endoplasmic reticulum membrane [GO_REF:0000111]
   part of: urea metabolic process [GO_REF:0000111]
10. spermidine synthase activity, enabled by srm1 [GO_REF:0000033]
   1,4-butanediammonium (located in cytosol) + S-adenosylmethioninaminium (located in cytosol) => 5'-S-methyl-5'-thioadenosine (located in cytosol) + spermidine(3+) (located in cytosol) [GO_REF:0000033]
   occurs in: cytosol [GO_REF:0000033, PMID 16823372]
   part of: spermidine biosynthetic process [GO_REF:0000033]
11. glutaminase activity, enabled by arg5 (part of carbamoyl-phosphate synthase complex) [GO_REF:0000116]
   L-glutamine zwitterion (located in mitochondrial matrix) => ammonium (located in mitochondrial matrix) + L-glutamate(1-) (located in mitochondrial matrix) [GO_REF:0000116]
   occurs in: mitochondrial matrix [GO_REF:0000024]
   part of: L-arginine biosynthetic process [GO_REF:0000033, PMID 17248775, PMID 32896087]
12. urease activator activity, enabled by urease activator complex (made of ure4, ure6, ure7) [PMID 24115911]
   occurs in: cytosol [PMID 16823372]
   part of: urea catabolic process [GO_REF:0000002]
   is constitutively upstream of step 20 (ure2 urease activity) [PMID 24115911]
13. carbamoyl-phosphate synthase (ammonia) activity, enabled by arg4 (part of carbamoyl-phosphate synthase complex) [GO_REF:0000033]
   hydrogencarbonate (located in mitochondrial matrix) + ammonium (located in mitochondrial matrix) => carbamoyl phosphate(2-) (located in mitochondrial matrix) [GO_REF:0000116]
   occurs in: mitochondrial matrix [GO_REF:0000111]
   part of: L-arginine biosynthetic process [PMID 17248775]
14. argininosuccinate synthase activity, enabled by arg12 [PMID 15704224]
   L-aspartate(1-) (located in cytosol) + L-citrulline zwitterion (located in cytosol) => (N(omega)-L-arginino)succinate(1-) (located in cytosol) [PMID 15704224]
   occurs in: cytosol [PMID 16823372]
   part of: urea cycle [GO_REF:0000033]
15. argininosuccinate lyase activity, enabled by arg7 [PMID 1868575]
   (N(omega)-L-arginino)succinate(1-) (located in cytosol) => fumarate(2-) (located in cytosol) + L-argininium(1+) (located in cytosol) [PMID 1868575]
   occurs in: cytosol [GO_REF:0000033, PMID 16823372]
   part of: urea cycle [GO_REF:0000111]
16. argininosuccinate lyase activity, enabled by arg41 [GO_REF:0000033]
   (N(omega)-L-arginino)succinate(1-) (located in cytosol) => fumarate(2-) (located in cytosol) + L-argininium(1+) (located in cytosol) [GO_REF:0000033, PMID 1868575]
   occurs in: cytosol [GO_REF:0000033, PMID 16823372]
   part of: urea cycle [GO_REF:0000111]
17. arginase activity, enabled by car1 [PMID 20435771, PMID 7985419]
   L-argininium(1+) (located in cytosol) => urea (located in cytosol) + L-ornithinium(1+) (located in cytosol) [PMID 20435771, PMID 7985419]
   occurs in: cytosol [GO_REF:0000033, PMID 16823372, PMID 7985419]
   part of: urea cycle [GO_REF:0000111]
18. arginase activity, enabled by aru1 [PMID 20435771]
   L-argininium(1+) (located in cytosol) => urea (located in cytosol) + L-ornithinium(1+) (located in cytosol) [PMID 20435771, PMID 7985419]
   occurs in: cytosol [GO_REF:0000033, PMID 16823372]
   part of: urea cycle [PMID 20435771]
19. L-ornithine transmembrane transporter activity, enabled by ort1 [GO_REF:0000024]
   L-ornithinium(1+) (located in cytosol) => L-ornithinium(1+) (located in mitochondrial matrix) [GO_REF:0000024]
   occurs in: mitochondrial inner membrane [GO_REF:0000024]
   part of: mitochondrial L-ornithine transmembrane transport (part of urea cycle) [GO_REF:0000024]
20. urease activity, enabled by ure2 [PMID 24177583, PMID 8742356]
   urea (located in cytosol) => ammonium (located in cytosol) [PMID 24177583, PMID 8742356]
   occurs in: cytosol [PMID 16823372]
   part of: urea catabolic process [PMID 8742356, PMID 9339351]
21. ornithine carbamoyltransferase activity, enabled by arg3 [PMID 1313366, PMID 18849471]
   L-ornithinium(1+) (located in mitochondrial matrix) + carbamoyl phosphate(2-) (located in mitochondrial matrix) => hydrogenphosphate (located in mitochondrial matrix) + L-citrulline zwitterion (located in mitochondrial matrix) [PMID 1313366, PMID 18849471]
   occurs in: mitochondrial matrix [GO_REF:0000111]
   part of: urea cycle [GO_REF:0000111]
22. dicarboxylic acid transmembrane transporter activity, enabled by SPBC365.16 [GO_REF:0000051]
   L-citrulline zwitterion (located in mitochondrial matrix) => L-citrulline zwitterion (located in cytosol) [GO_REF:0000051]
   occurs in: mitochondrial membrane [GO_REF:0000051]
   part of: mitochondrial transmembrane transport (part of urea cycle) [GO_REF:0000051]